Pathway: L-arginine biosynthesis
Organism: Variovorax paradoxus (strain S110)

Class: Amino-acid biosynthesis

Sub-pathway: L-arginine from L-ornithine and carbamoyl phosphate
Step 2 of 3: Argininosuccinate synthase, gene argG (Vapar_3766), UniProt C5CUG9, EC 6.3.4.5
  L-citrulline + L-aspartate + ATP = 2-(N(omega)-L-arginino)succinate + AMP + diphosphate + H(+) [RHEA:10932]
  Location: Cytoplasm
  Evidence for the pathway: by sequence model
Step 3 of 3: Argininosuccinate lyase, gene argH (Vapar_1361), UniProt C5CRT0, EC 4.3.2.1
  2-(N(omega)-L-arginino)succinate = fumarate + L-arginine [RHEA:24020]
  Location: Cytoplasm
  Evidence for the pathway: by sequence model
